Pathway figure: Ubiquitin regulation of TLR signaling
Paper: Ubiquitin signaling in immune responses. Hongbo Hu, et al. Cell Res. 2016 Apr;26(4):457-483. PMC4822134, Figure 2
Candidate Homo sapiens genes, from OCR of the figure and alias matching: TLR1, TLR4, TLR2, MYD88, TRAF3, IRAK4, TLR3, PELI1, IRAK1, TRAF6, TAB2, TAB1, TAB3, TBK1, TRAF2, IRF5, RELA, IRF3

Caption: Ubiquitin regulation of TLR signaling. In response to MyD88- and TRIF-dependent TLR signals, TRAF6 undergoes self-ubiquitination and RIP1 is ubiquitinated by Peli1, an E3 ligase that is activated via its phosphorylation by IRAK1 and TBK1 or IKKε. It is generally thought that K63-linked ubiquitin chains conjugated to TRAF6 and RIP1 facilitate the recruitment and activation of TAK1 and IKK, which requires the ubiquitin-binding proteins TAB2 (or TAB3) and NEMO. Activated IKK and MAPKs (downstream of TAK1) mediate activation of NF-κB c-Rel and RelA, and members of the AP1 family, which together with TRAF6-stimulated IRF5 transactivate a variety of proinflammatory cytokine genes. As discussed in the text, this signaling model requires further modifications, since some parts are not supported by knockout mouse studies. TLR signaling is subject to control by negative regulators, one of which is TRAF3 that negatively regulates TLR-stimulated proinflammatory signaling by two possible mechanisms: interfering with the signaling function of the MyD88 complex and mediating degradation of IRF5 and c-Rel by forming an E3 complex with TRAF2 and cIAP. At least in the TLR4 signaling pathway, TRAF3 is targeted for ubiquitin-dependent degradation via a mechanism in which Peli1 either cooperates with TRAF6 or functions downstream of TRAF6 to mediate K63-linked ubiquitination and activation of cIAP, allowing the activated cIAP to conjugate K48-linked ubiquitin chains to TRAF3. By mediating TRAF3 degradation, Peli1 promotes proinflammatory TLR signaling.
